Pathway figure: Understanding obesity-related cardiovascular disease: it’s all about balance
Paper: Understanding obesity-related cardiovascular disease: it’s all about balance. Abdalrahman Zarzour, et al. Circulation. 2018 Jul 3;138(1):64-66. PMC6053309, F1
Possible Homo sapiens genes, matched automatically to the figure's text: TAFA5, S1PR2, GNA12, GNA13, ATF6B, RHOA

Caption: FAM19A5 secreted from healthy adipocytes binds to the S1PR2 receptor in vascular smooth muscle cells (VSMCs), which triggers downstream G12/G13 and RhoA signaling pathway to inhibit VSMC proliferation and migration, thereby protecting against neointima formation. In obesity, impaired FAM19A5 release from dysfunctional adipocytes fails to restrain VSMC growth, thus leading to enhanced neointima formation.
